Curated chemical-gene interactions, Comparative Toxicogenomics Database
Organism: Rattus norvegicus

The compound affects the splicing of mRNA:
- Madd, Strn3 (PMID 36894038)

The compound results in decreased expression of mRNA:
- Foxm1 (PMID 36894038)

Effects on cell and tissue processes:
- the compound affects spermatogenesis, in Testis, Spermatocytes (PMID 36894038)

Compound: Risdiplam (MeSH C000629884)
